HBG2: innate immunity interactions
Curated in InnateDB. Organism: Homo sapiens.

- CSDA interacts with HBG2 (physical association; HBG2 dna). chromatin immunoprecipitation assay, lymphocyte, chronic myeloid leukemia cell line, PMID 20636440